Proposed revised model of mammalian DNA damage response
MRE11-RAD50-NBS1 Complex Dictates DNA Repair Independent of H2AX. Jingsong Yuan, et al. J Biol Chem. 2010 Jan 8;285(2):1097-1104. PMC2801237, FIGURE 5

A proposed revised model of mammalian DNA damage response. We hypothesize that there are two separate pathways involved in the recruitment and accumulation of DNA damage checkpoint and repair proteins at DSBs. One of them is the H2AX-independent pathway, which requires the MRN complex and probably limits the localization of these checkpoint and repair proteins at or closer to sites of DNA breaks. We speculate that this pathway is mainly geared toward DNA repair but also initiates ATM activation and cell cycle checkpoint. The second pathway is the well studied H2AX-dependent pathway, which allows the accumulation of DNA repair proteins and the spreading of DNA damage signaling proteins to larger chromatin regions surrounding the damaged sites. This H2AX-dependent pathway carries out at least two functions: one is to facilitate DNA repair, and the other is to promote the amplification of DNA damage signals, which lead to a full checkpoint activation and allow time for the completion of DNA repair.

Candidate Homo sapiens genes, from OCR of the figure and alias matching: ATM, ATR, RAD50, MDC1, MRE11, RNF8, BRCA1, H2AX
